# LYPLA1
Organism: Homo sapiens
Identifier: O75608
Protein name: Acyl-protein thioesterase 1

Regulation collected from pathway and interaction resources:
- Signalling regulators without a cited paper, each activates LYPLA1: FASLG, NFKB1 [KEGG]
- FOXP3 (Forkhead box protein P3) regulates transcription of LYPLA1 [HTRIdb; PMID 20554955]
- Transcription factors without a cited paper, each regulates transcription of LYPLA1: FOS [KEGG, PAZAR, DoRothEA confidence D]
- hsa-miR-138-1* targets the mRNA of LYPLA1 [ncRDeathDB; PMID 25670628]
- hsa-miR-138-2-3p targets the mRNA of LYPLA1 [ncRDeathDB; PMID 25670628]
- hsa-miR-138-5p targets the mRNA of LYPLA1 [ncRDeathDB; PMID 25670628]
- hsa-miR-424-3p targets the mRNA of LYPLA1 [ncRDeathDB; PMID 25670628]
- hsa-miR-424-5p targets the mRNA of LYPLA1 [ncRDeathDB; PMID 25670628]
- Binding partners, no direction known: ANXA2 [HPRD, SPIKE; PMID 1531641, 16189514]; JUN [KEGG]; LYPLA1 [HINT, HPRD; PMID 11080636, 27748579, 33707782]; NFKB1 [KEGG]; TP53 [KEGG]

Intercellular roles and location: intracellular, plasma membrane